One subsystem of iCstr1197FB23 (BioModels MODEL2304270003), a genome-scale metabolic model of Corynebacterium striatum: 16 reactions and 26 genes.

reaction | equation | compartment | EC | gene rule | PMID
Acetate kinase | Acetate + ATP <-> Acetyl phosphate + ADP | default | 2.7.2.1, 2.7.2.15 | I6J27_04720 | -
Phosphotransacetylase | Acetyl-CoA + Phosphate <-> Acetyl phosphate + CoA | default | 2.3.1.8 | I6J27_04715 | -
Aldehyde dehydrogenase  formaldehyde  NAD | Formaldehyde + H2O + NAD+ -> Formate + 2 H+ + NADH | default | 1.2.1.46 | I6J27_10435 or I6J27_01295 | -
Formate dehydrogenase | Formate + NAD+ -> CO2 + NADH | default | 1.2.1.2 | I6J27_00280 or (I6J27_11220 and I6J27_11225) | -
Dihydroxyacetone kinase | ATP + Dihydroxyacetone -> ADP + Dihydroxyacetone phosphate + H+ | default | 2.7.1.29 | I6J27_06845 | -
Fructose-bisphosphate aldolase | D-Fructose 1,6-bisphosphate <-> Dihydroxyacetone phosphate + Glyceraldehyde 3-phosphate | default | 4.1.2.13 | I6J27_04665 | -
Hydroxypyruvate reductase (NADH) | H+ + Hydroxypyruvate + NADH -> (R)-Glycerate + NAD+ | default | 1.1.1.26, 1.1.1.29, 1.1.1.81 | I6J27_06305 | -
Glycerate kinase | ATP + (R)-Glycerate -> D-Glycerate 2-phosphate + ADP + H+ | default | 2.7.1.165, 2.7.1.31 | I6J27_07650 | -
Enolase | D-Glycerate 2-phosphate <-> H2O + Phosphoenolpyruvate | default | 4.2.1.11 | I6J27_11505 | -
Phosphoenolpyruvate carboxylase | CO2 + H2O + Phosphoenolpyruvate -> H+ + Oxaloacetate + Phosphate | default | 4.1.1.31 | I6J27_13510 | -
Malate dehydrogenase | L-Malate + NAD+ <-> H+ + NADH + Oxaloacetate | default | 1.1.1.299, 1.1.1.37 | I6J27_06200 or I6J27_06525 | -
Phosphoglycerate mutase | D-Glycerate 2-phosphate <-> 3-Phospho-D-glycerate | default | 5.4.2.1, 5.4.2.11, 5.4.2.12 | I6J27_00860 or I6J27_01005 or I6J27_04095 or I6J27_06365 | -
Phosphoglycerate dehydrogenase | 3-Phospho-D-glycerate + NAD+ -> 3-Phosphohydroxypyruvate + H+ + NADH | default | 1.1.1.95 | I6J27_10275 or I6J27_06305 | -
Phosphoserine transaminase | 3-Phosphohydroxypyruvate + L-Glutamate -> 2-Oxoglutarate + O-Phospho-L-serine | default | 2.6.1.52 | I6J27_12175 | -
Phosphoserine phosphatase (L-serine) | H2O + O-Phospho-L-serine -> Phosphate + L-Serine | default | 3.1.3.3 | I6J27_09710 or (I6J27_00960 and I6J27_03060 and I6J27_05545) | -
Glycine hydroxymethyltransferase, reversible | L-Serine + 5,6,7,8-Tetrahydrofolate <-> Glycine + H2O + 5,10-Methylenetetrahydrofolate | default | 2.1.2.1 | I6J27_11415 | -

Subsystem: Methane metabolism